Nop58: innate immunity interactions
Curated in InnateDB. Organism: Mus musculus.

Eed interacts with Nop58 (physical association). coimmunoprecipitation, stem cell, embryo, PMID 24457600; affinity chromatography technology, PMID 24457600